bhartiya1 (SBML model, repository ICB-DCM/solverstudy)

Organism: Escherichia coli K-12

Compartments: cell (size 1) GO:0005623

Species
- Anthranilate synthase: symbol Enz; initial 0; UniProt P00895 trpE
- exog. Trp: symbol To; initial 0; fixed
- Synthesized tryptophan: symbol Ts; initial 0; CHEBI:27897; KEGG C00806
- Total tryptophan: symbol Tt; initial 0; CHEBI:27897; KEGG C00806

Reactions
1. Enzyme dilution due to cell growth: Anthranilate synthase => (nothing)
   rate = compartment * mu * Enz
   with mu = 0.01
2. Anthranilate synthase synthesis: (nothing) => Anthranilate synthase
   modifier: Total tryptophan (lowers the rate)
   rate = compartment * k1 * ki1^nH * Ot / (ki1^nH + Tt^nH)
   with k1 = 65, ki1 = 3.53, nH = 1.92, Ot = 0.0033
   GO:0006417
3. Tryptophan consumption for protein synthesis: Synthesized tryptophan => (nothing)
   rate = compartment * g * Ts / (Kg + Ts)
   with g = 25, Kg = 0.2
   GO:0006412
4. Tryptophan dilution due to cell growth: Synthesized tryptophan => (nothing)
   rate = compartment * mu * Ts
   with mu = 0.01
5. Tryptophan synthesis: (nothing) => Synthesized tryptophan
   modifiers: Anthranilate synthase (raises the rate), Total tryptophan (lowers the rate)
   rate = compartment * k2 * Enz * Ki2 / (Ki2 + Tt)
   with k2 = 25, Ki2 = 810
   GO:0000162

Rules and equations
- To_norm = To / 82
- Tt_norm = Tt / 82
- Ts_norm = Ts / 82
- Enz_norm = Enz / 1
- Tt = To + Ts
- To = Tomax * Tex / (Tex * (1 + Ts / f_val) + e_val)

Parameters
Tex = 0.14; Tomax = 100; e_val = 0.9; f_val = 380